Homologous DNA Pairing and Strand Exchange

Organism: Homo sapiens
Source: Reactome R-HSA-5693579

Parent pathway: HDR through Homologous Recombination (HRR)
Sub-pathways:
- Presynaptic phase of homologous DNA pairing and strand exchange

The presynaptic phase of homologous DNA pairing and strand exchange begins with the displacement of RPA from 3'-ssDNA overhangs created by extensive resection of DNA double-strand break (DSB) ends. RPA is displaced by the joint action of RAD51 and BRCA2. BRCA2 nucleates RAD51 on 3'-ssDNA overhangs, leading to formation of invasive RAD51 nucleofilaments which are stabilized by the BCDX2 complex (RAD51B:RAD51C:RAD51D:XRCC2). Stable synaptic pairing between recombining DNA molecules involves the invasion of the homologous sister chromatid duplex DNA by the RAD51 nucleofilament and base-pairing between the invading ssDNA and the complementary sister chromatid DNA strand, while the non-complementary strand of the sister chromatid DNA duplex is displaced. This results in the formation of a D-loop structure (Sung et al., 2003). PALB2 and RAD51AP1 synergistically stimulate RAD51 recombinase activity and D-loop formation. PALB2 simultaneously interacts with RAD51, BRCA2 and RAD51AP1 (Modesti et al. 2007, Wiese et al. 2007, Buisson et al. 2010, Dray et al. 2010). PALB2 also interacts with BRCA1, and this interaction fine-tunes the localization of BRCA2 and RAD51 at DNA DSBs (Zhang et al. 2009, Sy et al. 2009). The CX3 complex, composed of RAD51C and XRCC3, binds D-loop structures through interaction with PALB2 and may be involved in the resolution of Holliday junctions (Chun et al. 2013, Park et al. 2014).
While RAD52 promotes formation of invasive RAD51 nucleofilaments in yeast, human BRCA2 performs this function, while human RAD52 regulates single strand annealing (SSA) (reviewed by Ciccia and Elledge 2010).
Evidence (PubMed): 23149936, 24141787, 19268590, 12912992, 20965415, 12205100, 9880493, 20871616, 17996711, 17996710, 19369211, 20871615

Steps in order:

Reaction 1: D-loop formation mediated by PALB2, BRCA2 and RAD51
A D-loop structure is formed when complementary duplex DNA (sister chromatid) is progressively invaded by the RAD51 nucleoprotein filament, with base pairing of the invading ssDNA and the complementary sister chromatid DNA strand (Sung et al. 2003). PALB2, RAD54, RAD51 paralogs (RAD51B, RAD51C, RAD51D, XRCC2, XRCC3), and RAD51AP1 synergistically stimulate RAD51 recombinase activity, thus enhancing RAD51-mediated strand exchange and promoting the formation of D-loop structures. PALB2 simultaneously interacts with RAD51, BRCA2 and RAD51AP1 (Modesti et al. 2007, Wiese et al. 2007, Buisson et al. 2010, Dray et al. 2010). The direct BRCA1 interaction with PALB2 helps to fine-tune the localization of BRCA2 and RAD51 at DNA double-strand breaks (DSBs) (Zhang et al. 2009, Sy et al. 2009). Phosphorylation of PALB2 by ATR on serine residue S59 promotes BRCA1-PALB2 interaction and the localization of PALB2 to DNA damage sites (Buisson et al. 2017).
Equation: 3' overhanging ssDNA-DSBs:p-MRN:p-S1981,Ac-K3016-ATM:KAT5:BRCA1-C complex:EXO1,DNA2:BLM,WRN:p-S990,Ac-K1249-BRIP1:p-T309-RAD51:p-T3387-BRCA2:SEM1:BCDX2 complex [nucleoplasm] + RAD51AP1 [nucleoplasm] + Sister Chromatid [chromosome] + PALB2 [nucleoplasm] → D-Loop:p-MRN:p-S1981,Ac-K3016-ATM:KAT5:EXO1,DNA2:BLM,WRN:p-S990,Ac-K1249-BRIP1:p-BRCA1-C complex:PALB2:p-T3387-BRCA2:SEM1:p-T309-RAD51:RAD51AP1 [nucleoplasm]
Where:
  3' overhanging ssDNA-DSBs:p-MRN:p-S1981,Ac-K3016-ATM:KAT5:BRCA1-C complex:EXO1,DNA2:BLM,WRN:p-S990,Ac-K1249-BRIP1:p-T309-RAD51:p-T3387-BRCA2:SEM1:BCDX2 complex = complex of 3' overhanging ssDNA-DSBs:p-MRN:p-S1981,Ac-K3016-ATM:KAT5:BRCA1-C complex:EXO1,DNA2:BLM,WRN:p-S990,Ac-K1249-BRIP1:p-T309-RAD51:p-T3387-BRCA2:SEM1, BCDX2 complex
  3' overhanging ssDNA-DSBs:p-MRN:p-S1981,Ac-K3016-ATM:KAT5:BRCA1-C complex:EXO1,DNA2:BLM,WRN:p-S990,Ac-K1249-BRIP1:p-T309-RAD51:p-T3387-BRCA2:SEM1 = complex of p-S990,Ac-K1249-BRIP1, BRCA1-C complex, 3' overhanging ssDNA-DSBs:p-MRN:p-S1981,Ac-K3016-ATM:KAT5, EXO1,DNA2:BLM,WRN, SEM1:p-T3387-BRCA2:p-T309-RAD51 complex
  p-S990,Ac-K1249-BRIP1: with O-phospho-L-serine at 990, N6-acetyl-L-lysine at 1249
  BRCA1-C complex = complex of p-5S-BRCA1:p-2T-BARD1, p-S327,T847,T859-RBBP8 homotetramer
  p-5S-BRCA1:p-2T-BARD1 = any of p-S988,S1387,S1423,S1457,S1524-BRCA1:p-T714,T734-BARD1, K6PolyUb,p-5S-BRCA1:K6PolyUb,p-2T-BARD1
  p-S988,S1387,S1423,S1457,S1524-BRCA1:p-T714,T734-BARD1 = complex of p-T714,T734-BARD1, p-5S-BRCA1
  p-T714,T734-BARD1: with O-phospho-L-threonine at 714, O-phospho-L-threonine at 734
  p-5S-BRCA1: with O-phospho-L-serine at 988, O-phospho-L-serine at 1387, O-phospho-L-serine at 1423, O-phospho-L-serine at 1457, O-phospho-L-serine at 1524
  K6PolyUb,p-5S-BRCA1:K6PolyUb,p-2T-BARD1 = complex of K6PolyUb,p-T714,T734-BARD1, K6PolyUb,p-5S-BRCA1
  K6PolyUb,p-T714,T734-BARD1: with ubiquitinylated lysine, O-phospho-L-threonine at 714, O-phospho-L-threonine at 734
  K6PolyUb,p-5S-BRCA1: with O-phospho-L-serine at 988, O-phospho-L-serine at 1387, O-phospho-L-serine at 1423, O-phospho-L-serine at 1457, O-phospho-L-serine at 1524, ubiquitinylated lysine
  p-S327,T847,T859-RBBP8 homotetramer = complex of 4 p-S327,T847,T859-RBBP8
  p-S327,T847,T859-RBBP8: with O-phospho-L-serine at 327, O-phospho-L-threonine at 847, O-phospho-L-threonine at 859
  3' overhanging ssDNA-DSBs:p-MRN:p-S1981,Ac-K3016-ATM:KAT5 = complex of KAT5, 3' overhanging ssDNA-DSBs:p-MRN, p-S1981,Ac-K3016-ATM
  3' overhanging ssDNA-DSBs:p-MRN = complex of 3' overhanging DNA at resected DSB ends, p-MRN
  p-MRN = complex of MRE11A, p-S343-NBN, RAD50
  p-S343-NBN: with O-phospho-L-serine at 343
  p-S1981,Ac-K3016-ATM: with O-phospho-L-serine at 1981, N6-acetyl-L-lysine at 3016
  EXO1,DNA2:BLM,WRN = any of DNA2:BLM:TOP3A:RMI1:RMI2, EXO1:BLM,WRN, DNA2:WRN
  DNA2:BLM:TOP3A:RMI1:RMI2 = complex of dna2 endonuclease, BTRR complex
  BTRR complex = complex of BLM, RMI2, TOP3A, RMI1
  EXO1:BLM,WRN = complex of BLM,WRN, EXO1
  BLM,WRN = any of BLM, WRN
  DNA2:WRN = complex of dna2 endonuclease, WRN
  SEM1:p-T3387-BRCA2:p-T309-RAD51 complex = complex of p-T3387-BRCA2:SEM1, 6 p-T309-RAD51
  p-T3387-BRCA2:SEM1 = complex of p-T3387-BRCA2, SEM1
  p-T3387-BRCA2: with O-phospho-L-threonine at 3387
  p-T309-RAD51: with O-phospho-L-threonine at 309
  BCDX2 complex = complex of RAD51D, XRCC2, RAD51C, RAD51B
  D-Loop:p-MRN:p-S1981,Ac-K3016-ATM:KAT5:EXO1,DNA2:BLM,WRN:p-S990,Ac-K1249-BRIP1:p-BRCA1-C complex:PALB2:p-T3387-BRCA2:SEM1:p-T309-RAD51:RAD51AP1 = complex of p-S990,Ac-K1249-BRIP1, KAT5, BRCA1-C complex:PALB2:p-T3387-BRCA2:SEM1:p-T309-RAD51:RAD51AP1, p-MRN, EXO1,DNA2:BLM,WRN, D-Loop, p-S1981,Ac-K3016-ATM, BCDX2 complex
  BRCA1-C complex:PALB2:p-T3387-BRCA2:SEM1:p-T309-RAD51:RAD51AP1 = complex of BRCA1-C complex, RAD51AP1, SEM1:p-T3387-BRCA2:p-T309-RAD51 complex, PALB2
Evidence (PubMed): 19268590, 12912992, 20871616, 17996711, 28089683, 17996710, 19369211, 20871615
Follows, from another pathway: BCDX2 complex stabilizes RAD51 filament (in Presynaptic phase of homologous DNA pairing and strand exchange)
Next: step 3

Reaction 2: CX3 complex formation
RAD51 paralogs RAD51C and XRCC3 form the CX3 complex with 1:1 stoichiometry (Masson et al. 2001, Chun et al. 2013).
Equation: RAD51C + XRCC3 → CX3 complex
Takes place in: nucleoplasm
Where:
  CX3 complex = complex of RAD51C, XRCC3
Evidence (PubMed): 23149936, 11751635
Next: step 3

Reaction 3: CX3 complex binds D-loop structures
The CX3 complex, composed of RAD51 paralogs RAD51C and XRCC3 (Masson, Tarsounas et al. 2001), binds homologous recombination repair sites at a later time point than the BCDX2 complex (Chun et al. 2013). Both RAD51C and XRCC3 can directly interact with PALB2 (Park et al. 2014). CX3 complexes, as well as BCDX2 complexes, multimerize into ring like structures with a central cavity (Masson, Stasiak et al. 2001, Compton et al. 2010). The CX3 complex may be involved in the resolution of Holliday junctions (Liu et al. 2004, Liu et al. 2007).
Equation: CX3 complex + D-Loop:p-MRN:p-S1981,Ac-K3016-ATM:KAT5:EXO1,DNA2:BLM,WRN:p-S990,Ac-K1249-BRIP1:p-BRCA1-C complex:PALB2:p-T3387-BRCA2:SEM1:p-T309-RAD51:RAD51AP1 → D-Loop:p-MRN:p-S1981,Ac-K3016-ATM:KAT5:EXO1,DNA2:BLM,WRN:p-S990,Ac-K1249-BRIP1:p-BRCA1-C complex:PALB2:p-T3387-BRCA2:SEM1:p-T309-RAD51:RAD51AP1:CX3 complex
Takes place in: nucleoplasm
Where:
  D-Loop:p-MRN:p-S1981,Ac-K3016-ATM:KAT5:EXO1,DNA2:BLM,WRN:p-S990,Ac-K1249-BRIP1:p-BRCA1-C complex:PALB2:p-T3387-BRCA2:SEM1:p-T309-RAD51:RAD51AP1:CX3 complex = complex of CX3 complex, D-Loop:p-MRN:p-S1981,Ac-K3016-ATM:KAT5:EXO1,DNA2:BLM,WRN:p-S990,Ac-K1249-BRIP1:p-BRCA1-C complex:PALB2:p-T3387-BRCA2:SEM1:p-T309-RAD51:RAD51AP1
Evidence (PubMed): 17114795, 23149936, 14716019, 24141787, 11751635, 11459987, 20207730
Leads on, in another pathway, to: D-loop extension by DNA polymerases (in HDR through Homologous Recombination (HRR))

Members (sub-pathways included) (43): ATM, ATR, ATRIP, BARD1, BLM, BRCA1, BRCA2, BRIP1, CHEK1, DNA2, EXO1, HUS1, KAT5, MRE11, NBN, PALB2, RAD1, RAD17, RAD50, RAD51, RAD51AP1, RAD51B, RAD51C, RAD51D, RAD9A, RAD9B, RBBP8, RFC2, RFC3, RFC4, RFC5, RHNO1, RMI1, RMI2, RPA1, RPA2, RPA3, SEM1, TOP3A, TOPBP1, WRN, XRCC2, XRCC3